SARS-CoV-2 Infection-Induced Kidney Injury: A Literature Review
Mechanisms of SARS-CoV-2 Infection-Induced Kidney Injury: A Literature Review. Weihang He, et al. Front Cell Infect Microbiol. 2022;12:838213. PMC9237415, F2

In normal conditions with a balanced RAS, renin cleaves angiotensinogen to produce Ang I, and then Ang I is cleaved by ACE1 to Ang II. The combination of Ang II and AT1R activates the NF-κB signaling pathway, modulates the gene expression of inflammatory cytokines, and induces harmful effects such as fibrosis, inflammation and tissue damage. ACE2 induces the cleavage of Ang II into Ang 1-7. Subsequently, Ang 1-7 activates MAS-R and induces anti-inflammatory and anti-fibrosis effects. SARS-CoV-2 identifies ACE2 as a receptor to invade host cells. The endocytosis of the virus reduces the expression of ACE2 on the cell membrane, thereby impairing the protective effect of the ACE2/Ang 1-7/MAS-R axis. Accumulated Ang II leads to the excessive activation of AT1R, induces the release of a variety of inflammatory cytokines, and even causes a cytokine storm. SARS-CoV-2 can also invade immune cells (CD4+ T cells and CD8+ T cells) by binding with ACE2, causing immune response dysregulation. The intensified cytokine storm and immune response dysregulation may have indirect impacts on multi‐organ failure, especially the kidneys. AKI, acute kidney injury; SARS-CoV-2, Severe Acute Respiratory Syndrome Coronavirus 2; ACE2, angiotensin-converting enzyme 2; RAS, renin-angiotensin system; Ang II, angiotensin II; AT1R, angiotensin receptor type 1; MAS-R, MAS receptor.
